bromopyruvate
Gallus gallus, Comparative Toxicogenomics Database, MeSH C017092

Effects on cell and tissue processes:
- bromopyruvate results in increased negative regulation of hexokinase activity, in Granulocytes (PMID 35508807)
- bromopyruvate inhibits the reaction [cyclopiazonic acid results in increased neutrophic extracellular trap formation], in Granulocytes (PMID 35508807)
